NADH (SMP0516218)

Organism: Streptomyces coelicolor
Category: Metabolite Pathway / Signaling

Proteins:
cAMP-activated global transcriptional regulator CRP; Porphobilinogen deaminase; Uroporphyrinogen-III synthase; Delta-aminolevulinic acid dehydratase; Transcriptional regulator

Genes in the diagram:
crp, rex, hemA, hemC, hemD, hemB

Compounds and other labels in the diagram:
Activator binding site; D-Glucose; Electron; Gluconeogenesis; L-Malic acid; NADH; NAD  H+; operator; Promoter; Protein; Siroheme; terminator; transcriptional regulator

Summary:
The NADH effector pathway is a redox-sensitive regulatory network controlled by the Rex regulog, which enables bacterial cells to adapt gene expression in response to the cellular NADH/NAD⁺ ratio. Rex is a redox-sensing transcriptional repressor that binds DNA when NAD⁺ levels are high and dissociates upon NADH binding, thus activating transcription under reducing conditions. A key sensor among Gram-positive bacteria, Rex represses alternative respiratory gene expression until a limited oxygen supply elevates the intracellular NADH:NAD(+) ratio. Rex monitors the intracellular redox state and modulates the expression of genes involved in energy metabolism, respiration, and heme biosynthesis. When the NADH/NAD⁺ ratio increases—indicating a more reduced environment—Rex-mediated repression is lifted, allowing transcription of target genes that help restore redox balance. Key genes in the Rex regulog include: rex – Encodes the Rex transcriptional repressor itself, forming part of an autoregulatory feedback loop. hemA – Encodes glutamyl-tRNA reductase, initiating the heme biosynthesis pathway by producing glutamate-1-semialdehyde. hemB – Encodes porphobilinogen synthase, which catalyzes the condensation of two molecules of aminolevulinic acid (ALA) to form porphobilinogen. hemC – Encodes porphobilinogen deaminase, converting porphobilinogen into hydroxymethylbilane. hemD – Encodes uroporphyrinogen III synthase, forming the first macrocyclic intermediate in the heme biosynthetic pathway.

References:
PMID 20513431, PMID 6280141, PMID 6280140, PMID 9278503